Text mining of the figure suggests these Homo sapiens genes: MYC, PPARG, ASS1, TDG, CD163, TAM

Caption: In cancer cells, MYC upregulates ASS1 expression, enhancing arginine biosynthesis and elevating its levels in the TME. This process effectively suppresses the antitumor function of CD8+ T cells, outweighing any potential arginine-mediated enhancement of their cytotoxic activity. Mechanistically, arginine is metabolized into polyamines within TAMs, which then promote their protumor polarization through TDG (thymine DNA glycosylase)-dependent DNA demethylation—a pathway modulated by p53 signaling. Arrows denote upregulation or an increase in expression levels, whereas other types of indicator lines represent inhibition
Paper: Beyond the Limit: MYC Mediates Tumor Immune Escape. Zhongyang Hong, et al. Pharmaceuticals (Basel). 2025 Jul;18(7). PMC12300286, F3
Pathway figure: In cancer cells, MYC upregulates ASS1 expression, enhancing arginine biosynthesis and elevating its levels in the TME
